Pathway figure: Current model of the Neurospora circadian negative feedback loop
Paper: Control of WHITE COLLAR localization by phosphorylation is a critical step in the circadian negative feedback process. Joonseok Cha, et al. EMBO J. 2008 Dec 17;27(24):3246-3255. PMC2609740, Figure 7
Text mining of the figure suggests these Homo sapiens genes: PRKAR1A, CSNK2A2, CSNK2A1, PRKACA, PRKAR1B, PRKACG, CHKA, PRKAR2A, PRKAR2B, CD163L1, CSNK2B, PRKACB, PPP4C

Caption: A current model of the Neurospora circadian negative feedback loop. WCC functions as the positive element of the loop, whereas FRQ and FRH forms the FFC complex to function as the negative element. FFC inhibits WCC activity by recruiting casein kinases to phosphorylate WCC, resulting the removal of WCC from the DNA and its sequestration in the cytoplasm. To restart a circadian cycle, PP4 promotes the nuclear entry of WCC, whereas PP2A activates WCC DNA-binding activity. The casein kinases also phosphorylate FRQ, which promotes FRQ degradation through the ubiquitin-proteasome pathway. PP1 and PP4 counter the role of the casein kinases and stabilize FRQ. The stability of FRQ determines the period length of the clock. A full-colour version of this figure is available at The EMBO Journal Online.
